# TGFA-EGFR-PI3K signaling pathway
KEGG network element N00231, Homo sapiens
Type: Reference

## Definition
TGFA -> EGFR -> PI3K -> PIP3 -> AKT -> MTOR

## Steps
1) TGFA activates EGFR.
2) EGFR activates PI3K (PIK3CA, PIK3CB, PIK3CD).
3) PI3K leads to PIP3 (Phosphatidylinositol-3, 4, 5-trisphosphate).
4) PIP3 activates AKT (AKT1, AKT2, AKT3).
5) AKT activates MTOR.

## Metabolites
  Phosphatidylinositol-3,4,5-trisphosphate (C05981)

## Genes
  TGFA; transforming growth factor alpha (GeneID 7039)
  EGFR; epidermal growth factor receptor (GeneID 1956)
  PIK3CA; phosphatidylinositol-4,5-bisphosphate 3-kinase catalytic subunit alpha (GeneID 5290)
  PIK3CB; phosphatidylinositol-4,5-bisphosphate 3-kinase catalytic subunit beta (GeneID 5291)
  PIK3CD; phosphatidylinositol-4,5-bisphosphate 3-kinase catalytic subunit delta (GeneID 5293)
  AKT1; AKT serine/threonine kinase 1 (GeneID 207)
  AKT2; AKT serine/threonine kinase 2 (GeneID 208)
  AKT3; AKT serine/threonine kinase 3 (GeneID 10000)
  MTOR; mechanistic target of rapamycin (GeneID 2475)

## Network maps
  Colorectal cancer (nt06260)
  Hepatocellular carcinoma (nt06263)
  PI3K signaling (cancer) (nt06214)

## Pathways
  ErbB signaling pathway (hsa04012)
  PI3K-Akt signaling pathway (hsa04151)

## References
  Janku F et al. Targeted therapy in non-small-cell lung cancer--is it becoming a reality? Nat Rev Clin Oncol 7:401-14 (2010) doi:10.1038/nrclinonc.2010.64
  Mascia F et al. The black box illuminated: signals and signaling. J Invest Dermatol 132:811-9 (2012) doi:10.1038/jid.2011.406
  Marmor MD et al. Signal transduction and oncogenesis by ErbB/HER receptors. Int J Radiat Oncol Biol Phys 58:903-13 (2004) doi:10.1016/j.ijrobp.2003.06.002
  Scaltriti M and Baselga J. The epidermal growth factor receptor pathway: a model for targeted therapy. Clin Cancer Res 12:5268-72 (2006) doi:10.1158/1078-0432.CCR-05-1554
